Caption: Major pathways and metabolite exchange that take place in the mitochondria. 1: Glycolysis and gluconeogenesis connects to the mitochondria by phosphoenolpyruvate (PEP), pyruvate and lactate. 2: Fatty acid biosynthesis and oxidation utilize citrate and acetyl-CoA as metabolic intermediates. 3: Glutathione (GSH) is produced in the mitochondria from glutamate, which maintains cellular redox balance. 4: Protein biosynthesis uses de novo synthesized amino acids from the mitochondria. 5 Neurotransmitter biosynthesis (proline and GABA) partially takes place in the mitochondria then continues in the cytosol. 6: Electron Transport Chain subunits I-V make up the Oxidative Phosphorylation pathway and are located on the inner mitochondrial membrane and use reducing equivalents, NADH and FADH2, as electron sources. Electrons move through the subunits from I or II to IV, which creates a proton gradient in the process. The proton gradient is used by subunit V to generate ATP. 7: Fumarate and succinate are exported to the cytosol as enzyme co-factors. 8: 1-carbon metabolism supplies carbon for purine nucleotide biosynthesis and methylation of proteins and DNA. 9: Aspartate (Asp) supports pyrimidine ring biosynthesis. →: Canonical oxidative pathway. →: Anaplerotic pathway. Pyruvate dehydrogenase (PDH); pyruvate carboxylase (PCB); phosphoenolpyruvate carboxykinase (PEPCK); malic enzyme (ME); gamma-aminobutyric acid (GABA).
Paper: Mitochondrial Metabolism in Major Neurological Diseases. Zhengqiu Zhou, et al. Cells. 2018 Dec;7(12):229. PMC6316877, F1
Pathway figure: Major pathways and metabolite exchange that take place in the mitochondria
